Organism: Trichormus variabilis (strain ATCC 29413 / PCC 7937) (Anabaena variabilis)

Member: Glycerol-3-phosphate dehydrogenase [NAD(P)+], gene gpsA (Ava_1163), UniProt Q3MDZ9, EC 1.1.1.94
  dihydroxyacetone phosphate + NADH + H(+) => sn-glycerol 3-phosphate + NAD(+) [RHEA:11092]
  dihydroxyacetone phosphate + NADPH + H(+) => sn-glycerol 3-phosphate + NADP(+) [RHEA:11096]
  Location: Cytoplasm
  Function: Catalyzes the reduction of the glycolytic intermediate dihydroxyacetone phosphate (DHAP) to sn-glycerol 3-phosphate (G3P), the key precursor for phospholipid synthesis.
  Evidence for the pathway: by sequence model

Pathway: glycerophospholipid metabolism (membrane lipid metabolism) in Trichormus variabilis (strain ATCC 29413 / PCC 7937) (Anabaena variabilis).
